Putative mechanism by which metabolite secretions of L
Metabolite secretions of Lactobacillus plantarum YYC-3 may inhibit colon cancer cell metastasis by suppressing the VEGF-MMP2/9 signaling pathway. Yuan-Chun Yue, et al. Microb Cell Fact. 2020;19:213. PMC7684877, F6

Putative mechanism by which metabolite secretions of L. plantarum YYC-3 inhibit colon cancer cell viability and metastasis

Automatic matches of the figure's words to Homo sapiens gene names (unchecked): VEGFA, MMP2, MMP9
